MNXR113527: propanoyl-CoA:NAD+ oxidoreductase

Reaction: NADH (MNXM10) + acryloyl-CoA (MNXM1364005) + H(+) (MNXM1) = propanoyl-CoA (MNXM1364266) + NAD(+) (MNXM8)
Mass and charge balanced.
Compounds:
- NADH (MNXM10; chebi:57945), C21H27N7O14P2, charge -2, SMILES NC(=O)C1=CN([C@@H]2O[C@H](COP(=O)([O-])OP(=O)([O-])OC[C@H]3O[C@@H](N4C=NC5=C4N=CN=C5N)[C@H](O)[C@@H]3O)[C@@H](O)[C@H]2O)C=CC1
- acryloyl-CoA (MNXM1364005; chebi:57367), C24H34N7O17P3S, charge -4, SMILES C=CC(=O)SCCNC(=O)CCNC(=O)[C@H](O)C(C)(C)COP(=O)([O-])OP(=O)([O-])OC[C@H]1O[C@@H](N2C=NC3=C2N=CN=C3N)[C@H](O)[C@@H]1OP(=O)([O-])[O-]
- H(+) (MNXM1; mnx:PROTON), H, charge 1, SMILES [H+]
- propanoyl-CoA (MNXM1364266; chebi:57392), C24H36N7O17P3S, charge -4, SMILES CCC(=O)SCCNC(=O)CCNC(=O)[C@H](O)C(C)(C)COP(=O)([O-])OP(=O)([O-])OC[C@H]1O[C@@H](N2C=NC3=C2N=CN=C3N)[C@H](O)[C@@H]1OP(=O)([O-])[O-]
- NAD(+) (MNXM8; chebi:57540), C21H26N7O14P2, charge -1, SMILES NC(=O)C1=CC=C[N+]([C@@H]2O[C@H](COP(=O)([O-])OP(=O)([O-])OC[C@H]3O[C@@H](N4C=NC5=C4N=CN=C5N)[C@H](O)[C@@H]3O)[C@@H](O)[C@H]2O)=C1
EC numbers: 1.3.1.95 (acryloyl-CoA reductase (NADH))

The same reaction in each source database:
- KEGG R10161 (propanoyl-CoA:NAD+ oxidoreductase): Propanoyl-CoA + NAD+ <=> Propenoyl-CoA + NADH + H+
- MetaCyc RXN-8568: propanoyl-CoA + NAD+ <= acryloyl-CoA + NADH + H+
- Rhea 34471: propanoyl-CoA + NAD(+) = acryloyl-CoA + NADH + H(+)
- SABIO-RK 14467: NADH + H+ + Acryloyl-CoA = NAD+ + Propanoyl-CoA
- ModelSEED rxn40050 (propanoyl-CoA:NAD+ oxidoreductase): NAD + Propionyl-CoA = NADH + H+ + Acrylyl-CoA
